L-threonine degradation IV

2 reactions in ModelSEED biochemistry, ordered through shared intermediates.

1. L-threonine acetaldehyde-lyase (glycine-forming) (rxn00541): L-Threonine <=> Glycine + Acetaldehyde. EC 4.1.2.5; dG'0 2.5 +/- 0.0 kcal/mol (openTECR)
2. acetaldehyde:NAD+ oxidoreductase (CoA-acetylating) (rxn00171): NAD + CoA + Acetaldehyde <=> NADH + Acetyl-CoA + H+. EC 1.2.1.10; dG'0 -4.9 +/- 0.6 kcal/mol (openTECR)

Classes: L-threonine Degradation; Proteinogenic Amino Acid Degradation; Amino Acid Degradation; Degradation/Utilization/Assimilation

Contained in: superpathway of L-threonine metabolism

Contains: glycine biosynthesis IV